Pathway figure: Improvement of photosynthesis in rice (Oryza sativa L.) by inserting the C4 pathway
Paper: Improvement of photosynthesis in rice (Oryza sativa L.) by inserting the C4 pathway. Shanta Karki, et al. Rice (N Y). 2013;6:28. PMC4883725, F3

Caption: Simplified biochemical pathway of NADP-ME subtype of C4 photosynthesis that is being genetically engineered into indica rice variety by the C4 rice consortium. PEPC does the first carboxylation in the MC producing oxaloacetate which is further converted to malate by MDH. This C4 acid is transported from MC to the BSC chloroplasts where it is decarboxylated by NADP-ME to pyruvate and CO2 is released to Rubisco to carry out the Calvin cycle reactions. In C4 rice, Rubisco should be expressed in BSC and hence the increased CO2 levels at its site will reduce its oxygenation activity subsequently reducing the photorespiration. 3-PGA: 3-Phosphoglycarate, CA: Carbonic anhydrase, DiT1: Dicarboxylate translocator1, DiT2: Dicarboxylate translocator2, MEP: Mesophyll envelope protein, NADP-MDH: NADP-Malate dehydrogenase, NADP-ME: NADP-malic enzyme, PEP: Phosphoenol pyruvate, OAA: Oxaloacetate, OMT: Oxoglutarate/malate translocator, PEPC: Phosphoenol pyruvate carboxylase, PPDK: Pyruvate orthophosphate (Pi) dikinase, PPT: Phosphoenol pyruvate phosphate translocator, Rubisco: Ribulose-1,5-bisphosphate carboxylase/oxygenase, RuBP: Ribulose-1,5-bisphosphate, and TPT: Triose-phosphate phosphate translocator.
